Reaction: H2O + N-(5'-Phospho-D-1'-ribulosylformimino)-5-amino-1-(5''-phospho-D-ribosyl)-4-imidazolecarboxamide <-> 1-(5'-Phosphoribosyl)-5-amino-4-imidazolecarboxamide + 5'-Phospho-D-1-ribulosylformimine (SABIO-RK)